SNORD10 (Homo sapiens): relations recorded in Comparative Toxicogenomics Database

SNORD10 is affected by bisphenol A [PMID 30903817]; cisplatin [PMID 27392435]; cyclosporin A [PMID 27989131]; doxorubicin [PMID 29803840].